MNXR112634: R09197

Reaction: 4-amino-4-dedimethylamino-anhydrotetracycline = 4-dedimethylamino-4-oxo-anhydrotetracycline
Not balanced or not checked.
Compounds:
- 4-amino-4-dedimethylamino-anhydrotetracycline (MNXM735051; chebi:133697), C20H18N2O7, charge 0, SMILES CC1=C2C[C@H]3[C@H]([NH3+])C([O-])=C(C(N)=O)C(=O)[C@@]3(O)C(=O)C2=C(O)C2=C(O)C=CC=C12
- 4-dedimethylamino-4-oxo-anhydrotetracycline (MNXM735056; chebi:132737), C20H14NO8, charge -1, SMILES CC1=C2C=CC=C(O)C2=C(O)C2=C1C[C@H]1C(=O)C([O-])=C(C(N)=O)C(=O)[C@@]1(O)C2=O

The same reaction in each source database:
- KEGG R09197: 4-Keto-anhydrotetracycline <=> 4-Amino-anhydrotetracycline
- ModelSEED rxn16059 (R09197): 4-Dedimethylamino-4-oxo-anhydrotetracycline = 4-Dedimethyl-6-dehydro-anhydrotetracycline
